Organism: Rippkaea orientalis (strain PCC 8801 / RF-1) (Cyanothece sp. (strain PCC 8801))

Sub-pathway: L-leucine from 3-methyl-2-oxobutanoate
Step 1 of 4: 2-isopropylmalate synthase, gene leuA (PCC8801_0832), UniProt B7JYP4, EC 2.3.3.13
  3-methyl-2-oxobutanoate + acetyl-CoA + H2O = (2S)-2-isopropylmalate + CoA + H(+) [RHEA:21524]
  Cofactors: Mn(2+)
  Location: Cytoplasm
  Function: Catalyzes the condensation of the acetyl group of acetyl-CoA with 3-methyl-2-oxobutanoate (2-ketoisovalerate) to form 3-carboxy-3-hydroxy-4-methylpentanoate (2-isopropylmalate).
  Evidence for the pathway: by sequence model
Step 2 of 4: 3-isopropylmalate dehydratase large subunit, gene leuC (PCC8801_0217), UniProt B7K213, EC 4.2.1.33
  (2R,3S)-3-isopropylmalate = (2S)-2-isopropylmalate [RHEA:32287]
  Cofactors: [4Fe-4S] cluster
  Function: Catalyzes the isomerization between 2-isopropylmalate and 3-isopropylmalate, via the formation of 2-isopropylmaleate.
  Evidence for the pathway: by sequence model

Pathway: L-leucine biosynthesis (amino-acid biosynthesis) in Rippkaea orientalis (strain PCC 8801 / RF-1) (Cyanothece sp. (strain PCC 8801)).
